One subsystem of Casini2022 - genome scale metabolic model (iMTD22IC) of Methanothermobacter thermautotrophicus Delta H (BioModels MODEL2211290001), a genome-scale metabolic model of Methanothermobacter thermautotrophicus str. Delta H: 1 reaction and 1 gene.

reaction | equation | compartment | EC | gene rule | PMID
Ala: Alanine dehydrogenase | L-Alanine + H2O + NAD+ ⇌ Intracellular proton, H+_c + NADH + Ammonia + Pyruvate | cytosol | 1.4.1.1 | ISG35_07135 | -

Subsystem: Amino Acids decomposition